Caption: Carbon metabolites in apple leaves and roots under different K stresses. The boxes in the pathway represent DEGs or DAMs. Red and green represent upregulated and downregulated genes, respectively. Yellow and blue represent upregulated and downregulated metabolites, respectively.
Paper: Transcriptional and metabolic responses of apple to different potassium environments. Tingting Sun, et al. Front Plant Sci. 2023;14:1131708. PMC10036783, F5
Pathway figure: Transcriptional and metabolic responses of apple to different potassium environments
